Regulation of actin cytoskeleton
Organism: Mus musculus. WikiPathways WP523.
This pathway was inferred from Homo sapiens pathway WP51(r20783)] with a 94% conversion rate.
Classified as: cell adhesion signaling pathway

A cytoskeleton is a complex, dynamic network of interlinking protein filaments that extends from the cell nucleus to the cell membrane. Actin filaments, composed of the abundant actin protein, are a main component of the cytoskeleton, playing a key role muscle contraction.

Interactions (the order is not curated; it follows the arrows of the diagram):
1. LPS leads to F2
2. F2 leads to (Cd14, F2r)
3. Fn1 leads to Itga1
4. Itga1 leads to (Bcar1, Ptk2, Crk)
5. Itga1 leads to Csk
6. Csk leads to Grlf1 (Arhgap35)
7. Grlf1 (Arhgap35) inhibits Rhoa
8. Rhoa inhibits (Rac4, Rac3, Rac1p2, Rac1, Rac2)
9. Rhoa leads to Rock1
10. Rhoa leads to Diap1 (Diaph1)
11. (Rac4, Rac3, Rac1p2, Rac1, Rac2) leads to MAPK Signaling pathway (dashed line)
12. (Rac4, Rac3, Rac1p2, Rac1, Rac2) leads to Iqgap1
13. (Rac4, Rac3, Rac1p2, Rac1, Rac2) inhibits (Abi2, Nckap1, Cyfip2)
14. (Rac4, Rac3, Rac1p2, Rac1, Rac2) leads to (Pak1, Pak7 (Pak5), Pak2, Pak3, Pak4, Pak6)
15. (Rac4, Rac3, Rac1p2, Rac1, Rac2) leads to Baiap2
16. (Rac4, Rac3, Rac1p2, Rac1, Rac2) leads to Pip4k2a
17. MAPK Signaling pathway leads to Gene Expression (dashed line)
18. Iqgap1 leads to Adherens junction pathway (dashed line)
19. (Abi2, Nckap1, Cyfip2) inhibits (Brk1, Wasf1)
20. (Brk1, Wasf1) leads to Arpc5
21. Arpc5 -- (Actb, Actg1)
22. (Pak1, Pak7 (Pak5), Pak2, Pak3, Pak4, Pak6) leads to MAPK Signaling pathway (dashed line)
23. (Pak1, Pak7 (Pak5), Pak2, Pak3, Pak4, Pak6) leads to (Arhgef7, Arhgef6)
24. (Pak1, Pak7 (Pak5), Pak2, Pak3, Pak4, Pak6) leads to Limk1
25. (Pak1, Pak7 (Pak5), Pak2, Pak3, Pak4, Pak6) inhibits Mylk
26. (Arhgef7, Arhgef6) leads to Cdc42
27. (Arhgef7, Arhgef6) inhibits Arhgef1
28. (Arhgef7, Arhgef6) leads to (Rac4, Rac3, Rac1p2, Rac1, Rac2)
29. Cdc42 leads to MAPK Signaling pathway (dashed line)
30. Cdc42 leads to Diap3 (Diaph3)
31. Cdc42 leads to Iqgap1
32. Cdc42 leads to Was
33. Cdc42 leads to (Pak1, Pak7 (Pak5), Pak2, Pak3, Pak4, Pak6)
34. Diap3 (Diaph3) leads to Baiap2
35. Baiap2 leads to Enah
36. Enah leads to Actin polymerization (dashed line)
37. Was leads to Arpc5
38. Arhgef1 leads to Rhoa
39. Limk1 inhibits (Cfl2, Cfl1)
40. (Cfl2, Cfl1) leads to Stabilization of actin (dashed line)
41. Mylk leads to Myl1
42. Baiap2 leads to Wasf2
43. Wasf2 leads to Arpc5
44. Diap1 (Diaph1) leads to Pfn1
45. Pfn1 leads to Actin polymerization stress fiber (dashed line)
46. GPCR leads to Gng12
47. Gng12 leads to Fgd1
48. Gng12 leads to (Pak1, Pak7 (Pak5), Pak2, Pak3, Pak4, Pak6)
49. Fgd1 leads to Cdc42
50. Cd14 leads to (Gna13, Gna12)
51. (Gna13, Gna12) leads to Arhgef1
52. Sos2 leads to RAS
53. RAS leads to (Braf, Raf1, Mos)
54. RAS leads to PI3K
55. RAS leads to Arhgef6
56. PI3K leads to PIP3
57. PIP3 leads to Vav1
58. Vav1 leads to (Rac4, Rac3, Rac1p2, Rac1, Rac2)
59. Arhgef6 leads to (Rac4, Rac3, Rac1p2, Rac1, Rac2)
60. Braf leads to Map2k1
61. Crk leads to Dock1
62. Dock1 leads to (Rac4, Rac3, Rac1p2, Rac1, Rac2)
63. (Map2k1, Map2k2) leads to (Mapk1, Mapk3, Mapk6, Mapk4)
64. (Mapk1, Mapk3, Mapk6, Mapk4) inhibits (Rock2, Rock1)
65. (Rock2, Rock1) leads to Slc9a1
66. (Rock2, Rock1) leads to (Pip4k2b, Pip5k1b, Pip5kl1, Pip5k1a, Pip5k1c, Pip4k2a, Pip4k2c)
67. (Rock2, Rock1) leads to Limk1
68. (Rock2, Rock1) inhibits Ppp1r12a
69. (Rock2, Rock1) leads to (Myl1, Myl3)
70. Slc9a1 leads to Vil1
71. Vil1 leads to Focal adhesion assembly (dashed line)
72. (Pip4k2b, Pip5k1b, Pip5kl1, Pip5k1a, Pip5k1c, Pip4k2a, Pip4k2c) leads to PIP2
73. PIP2 leads to (Vcl, Actn1)
74. (Vcl, Actn1) leads to Focal adhesion assembly (dashed line)
75. (Vcl, Actn1) leads to Actin polymerization stress fiber (dashed line)
76. Ppp1r12a inhibits (Myl1, Myl3)
77. (Myl1, Myl3) leads to Actomyosin assembly contraction (dashed line)
78. (Apc, Apc2) leads to Arhgef4
79. Arhgef4 leads to (Rac4, Rac3, Rac1p2, Rac1, Rac2)
80. Arhgef7 leads to Git1
81. Git1 inhibits (Rdx, Ezr, Msn, Pxn)
82. (Rdx, Ezr, Msn, Pxn) leads to Focal adhesion assembly (dashed line)
83. Tmsb4x leads to Actin polymerization (dashed line)
84. Pfn1 leads to Actin polymerization (dashed line)
85. Pfn1 -- (Actb, Actg1)
86. Pip4k2a leads to PIP2
87. PIP2 leads to Vcl
88. PIP2 inhibits Gsn
89. Vcl leads to Focal complex assembly (dashed line)
90. Gsn leads to Stabilization of actin (dashed line)
91. ? leads to (Ssh1, Ssh2, Ssh3)
92. (Ssh1, Ssh2, Ssh3) leads to (Cfl2, Cfl1)

Also drawn, without a connecting line: (Mras, Nras, Rras2, Rras, Rassf7, Kras); (Pik3c3, Pik3r5, Pik3c2b, Pik3r2, Pik3c2g, Pik3r1, Pik3ca, Pik3c2a, Pik3cb, Pik3r3, Pik3cg, Pik3r4, Pik3cd); (Fgf5, Pdgfa, Fgf10, Fgf9, Fgf7, Fgf14, Fgf3, Fgf12, Egf, Fgf4, Fgf20, Fgf17, Fgf23, Fgf15, Fgf18, Fgf21, Fgf2, Fgf22, Fgf16, Fgf13, Pdgfb, Fgf6, Fgf1, Fgf11, Fgf8); (Chrm3, Chrm2, Chrm1, Bdkrb1, Chrm5, Chrm4, Bdkrb2); (Egfr, Fgfr4, Pdgfrb, Fgfr3, Pdgfra, Fgfr2, Fgfr1); Actb; Actg1; Myh10

Genes and proteins (151): Diaph3, Pip4k2b, Mapk1, Brk1, Chrm3, Pip5k1b, Gsn, Ssh1, Pak1, Pfn1, Pik3c3, Fgf5, Pdgfa, Fgd1, Pik3r5, Sos2, Baiap2, Iqgap1, Vcl, Fgf10, Arhgef1, Arhgef7, Gna13, Rdx, Myh10, Abi2, Chrm2, Chrm1, Pik3c2b, Fgf9, Egfr, Enah, Ssh2, Arhgap35, Rac3, Wasf2, Pak5, Pip5kl1, Mras, Map2k1, Limk1, Bdkrb1, Fgf7, Vil1, Gna12, Nckap1, Fgf14, Actb, Pik3r2, Pak2, Fgfr4, Fgf3, Chrm5, Fgf12, Cdc42, Tmsb4x, Pik3c2g, Egf, Arhgef4, Bcar1, Mylk, Ssh3, Fgf4, Pik3r1, Pak3, Dock1, Chrm4, Cfl2, Cd14, Pdgfrb, Arpc5, Pik3ca, Ptk2, Fgf20, Fgf17, Rhoa, Slc9a1, Fgfr3, Pik3c2a, Fgf23, Pik3cb, Bdkrb2, Rock2, Fgf15, Fgf18, Pip4k2a, Fgf21, Nras, Fgf2, Pik3r3, Ezr, Rock1, Actg1, Fgf22, Fn1, Fgf16, Pik3cg, Arhgef6, Myl1, Rac1, Braf, Ppp1r12a, Was, Rras2, Pik3r4, Rras, Apc, Rassf7, Pdgfra, Kras, Fgf13, Pip5k1a, Wasf1, Pak4, Actn1, Gng12, Diaph1, Pip5k1c, Sos1, Msn, Crk, Ins2, Itga1, Raf1, Csk, Pip4k2c, Mapk3, Pdgfb, Cyfip2, Myl3, Map2k2, Pxn, Rac2, Ins1, Fgfr2, Pik3cd, Mapk6, Pak6, Apc2, Git1, Cfl1, Mos, Fgf6, Fgf1, F2, F2r, Fgfr1, Fgf11, Fgf8, Vav1, Mapk4

Metabolites: PIP2 (KEGG Compound C04637), Bradykinin (HMDB0004246), Acetylcholine (HMDB0000895), LPS (KEGG Compound C00338), PIP3 (KEGG Compound C05981)

Diagram labels: RTK; PI3K; RAS; Chemotactic factor; Chemotatic factor; GPCR; Growth Factor (GF); Filipodia; Focal adhesion pathway; Lamellipodia; stress fiber